Relations between molecules in a Homo sapiens pathway from PathBank.
The pairs below are inferred automatically from reactions and complexes. Any citations are for those, not for the pair itself.

REN catalyses a step that precedes the step catalysed by ACE.
Angiotensin I is consumed under control of ACE.
Angiotensin I is used to produce Ile(5)-angiotensin II.
quinapril is used to produce Quinaprilat.
ACE controls production of Ile(5)-angiotensin II.
REN controls production of Angiotensin I.

Genes (2): ACE, REN
Small molecules (4): Angiotensin I; Ile(5)-angiotensin II; Quinaprilat; quinapril

Pathway: Quinapril Action Pathway